# EGF-EGFR-PI3K-NFKB signaling pathway
KEGG network element N00390, Homo sapiens
Type: Reference

[Definition]
EGF -> EGFR -> PI3K -> PIP3 -> AKT -> IKK -> NFKBIA -> NFKB

[Steps]
1. EGF activates EGFR.
2. EGFR activates PI3K (PIK3CA, PIK3CB, PIK3CD).
3. PI3K leads to PIP3 (Phosphatidylinositol-3, 4, 5-trisphosphate).
4. PIP3 activates AKT (AKT1, AKT2, AKT3).
5. AKT activates IKK (CHUK+IKBKB+IKBKG).
6. IKK acts upstream of NFKBIA.
7. NFKBIA acts upstream of NFKB (NFKB1+RELA).

[Metabolites]
- Phosphatidylinositol-3,4,5-trisphosphate (C05981)

[Genes]
- EGF; epidermal growth factor (GeneID 1950)
- EGFR; epidermal growth factor receptor (GeneID 1956)
- PIK3CA; phosphatidylinositol-4,5-bisphosphate 3-kinase catalytic subunit alpha (GeneID 5290)
- PIK3CB; phosphatidylinositol-4,5-bisphosphate 3-kinase catalytic subunit beta (GeneID 5291)
- PIK3CD; phosphatidylinositol-4,5-bisphosphate 3-kinase catalytic subunit delta (GeneID 5293)
- AKT1; AKT serine/threonine kinase 1 (GeneID 207)
- AKT2; AKT serine/threonine kinase 2 (GeneID 208)
- AKT3; AKT serine/threonine kinase 3 (GeneID 10000)
- CHUK; conserved helix-loop-helix ubiquitous kinase (GeneID 1147)
- IKBKB; inhibitor of nuclear factor kappa B kinase subunit beta (GeneID 3551)
- IKBKG; inhibitor of nuclear factor kappa B kinase subunit gamma (GeneID 8517)
- NFKBIA; NFKB inhibitor alpha (GeneID 4792)
- NFKB1; nuclear factor kappa B subunit 1 (GeneID 4790)
- RELA; RELA proto-oncogene, NF-kB subunit (GeneID 5970)

[Network maps]
- PI3K signaling (cancer) (nt06214)
- Human T-cell leukemia virus 1 (HTLV-1) (nt06160)
- Human cytomegalovirus (HCMV) (nt06167)

[Pathways]
- PI3K-Akt signaling pathway (hsa04151)

[References]
- Yap TA et al. Targeting the PI3K-AKT-mTOR pathway: progress, pitfalls, and promises. Curr Opin Pharmacol 8:393-412 (2008) doi:10.1016/j.coph.2008.08.004
- Li F et al. NF-kappaB in cancer therapy. Arch Toxicol 89:711-31 (2015) doi:10.1007/s00204-015-1470-4
